MNXR113981: fumarate CoM:CoB oxidoreductase (succinate forming)

Reaction: coenzyme M-coenzyme B heterodisulfide + succinate = coenzyme M + fumarate + coenzyme B
Mass and charge balanced.
EC numbers: 1.3.4.1 (fumarate reductase (CoM/CoB)); 1.3.98.2 (Transferred entry: 1.3.4.1)

The same reaction in each source database:
- KEGG R10660 (fumarate CoM:CoB oxidoreductase (succinate forming)): Fumarate + Coenzyme M + Coenzyme B <=> Succinate + Coenzyme M 7-mercaptoheptanoylthreonine-phosphate heterodisulfide
- MetaCyc RXN-15295: fumarate + coenzyme M + coenzyme B => succinate + CoB-CoM heterodisulfide
- Rhea 40235: coenzyme B + coenzyme M + fumarate = coenzyme M-coenzyme B heterodisulfide + succinate
- ModelSEED rxn40405 (fumarate CoM:CoB oxidoreductase (succinate forming)): Fumarate + CoM + HTP = Succinate + CoM-S-S-CoB
